MNXR191941: D-galactose transport via diffusion (extracellular to periplasm)

Reaction: D-galactose (MNXM1108176) [side 1] = D-galactose (MNXM1108176) [side 2]
Mass and charge balanced. Transport between compartments.
Compounds:
- D-galactose (MNXM1108176; chebi:4139), C6H12O6, charge 0, SMILES OC[C@H]1OC(O)[C@H](O)[C@@H](O)[C@H]1O

The same reaction in each source database:
- Rhea 34915: D-galactose(in) = D-galactose(out)
- SABIO-RK 7001: D-Galactose [inside] <=> D-Galactose [outside]
- ModelSEED rxn08585 (D-galactose transport via diffusion (extracellular to periplasm); D-galactose transport via diffusion; EX_gal_e; GALtex; Galactose transporter): Galactose [inside] = Galactose [outside]
- ModelSEED rxn10911 (Galactose transporter; D-galactose transport via diffusion; EX_gal_e; GAL2_2): Galactose [outside] = Galactose [inside]
